FGFR4 (fibroblast growth factor receptor 4)
Homo sapiens, PhosphoSitePlus regulatory sites

Protein type: EC 2.7.10.1; KINASE; Kinase, protein; Membrane protein, integral; Protein kinase, TK; Protein kinase, tyrosine (receptor)
UniProt: P22455

Modified sites with a known effect (2):
- Y390 phosphorylation: LLLLAGLyRGQALHG | domain TM | function: molecular association, regulation | protein binding: STAT3 (induced) | PMID 26675719
- Y642 phosphorylation: RGVHHIDyYKKTSNG | domain PK_Tyr_Ser-Thr | process: carcinogenesis, induced; cell growth, induced | PMID 34163030
